Published model iCB925: Nucleotides
Organism: an organism that the file does not name
2 reactions and 3 genes.
The model file names no subsystems; reactions are grouped by the subsystem or pathway that their identifiers have in BiGG, VMH, KEGG or MetaCyc, so a group may be only a fragment of its pathway.

1. Nucleoside-diphosphate kinase (ATP dIDP) (NDPK10), EC 2.7.4.6
   atp + didp <-> adp + ditp  (cytoplasm)
   Genes: Cbei_4232

2. Sulfate adenylyltransferase (SADT), EC 2.7.7.4
   atp + h + so4 -> aps + ppi  (cytoplasm)
   Genes: Cbei_4186 or Cbei_4187

Genes: Cbei_4232, Cbei_4186, Cbei_4187